MNXR188788: RE2642

Reaction: N(alpha)-acetyl-L-alanine (MNXM1102171) + H2O (WATER) = L-alanine (MNXM1105732) + acetate (MNXM26)
Mass and charge balanced.
Compounds:
- N(alpha)-acetyl-L-alanine (MNXM1102171; chebi:133520), C5H8NO3, charge -1, SMILES CC(=O)N[C@@H](C)C(=O)[O-]
- H2O (WATER; mnx:WATER), H2O, charge 0, SMILES [H]O[H]
- L-alanine (MNXM1105732; chebi:57972), C3H7NO2, charge 0, SMILES C[C@H]([NH3+])C(=O)[O-]
- acetate (MNXM26; chebi:30089), C2H3O2, charge -1, SMILES CC(=O)[O-]
EC numbers: 3.5.1.14 (N-acyl-aliphatic-L-amino acid amidohydrolase)

The same reaction in each source database:
- BiGG RE2642C (RE2642): Acetate + L-Alanine = H2O H2O + N-acetyl-L-alanine
- SABIO-RK 8107: H2O + N-Acetyl-L-alanine = L-Alanine + Acetate
- VMH RE2642C: Water + N-acetyl-L-alanine => Acetate + L-alanine
